MNXR188816: Saccharopine dehydrogenase NAD L lysine forming

Reaction: NADH (MNXM10) + L-lysine (MNXM1364268) + 2-oxoglutarate (MNXM1368744) + H(+) (MNXM1) = L-saccharopine (MNXM735171) + NAD(+) (MNXM8) + H2O (WATER)
Mass and charge balanced.
Compounds:
- NADH (MNXM10; chebi:57945), C21H27N7O14P2, charge -2, SMILES NC(=O)C1=CN([C@@H]2O[C@H](COP(=O)([O-])OP(=O)([O-])OC[C@H]3O[C@@H](N4C=NC5=C4N=CN=C5N)[C@H](O)[C@@H]3O)[C@@H](O)[C@H]2O)C=CC1
- L-lysine (MNXM1364268; chebi:32551), C6H15N2O2, charge 1, SMILES [NH3+]CCCC[C@H]([NH3+])C(=O)[O-]
- 2-oxoglutarate (MNXM1368744; chebi:16810), C5H4O5, charge -2, SMILES O=C([O-])CCC(=O)C(=O)[O-]
- H(+) (MNXM1; mnx:PROTON), H, charge 1, SMILES [H+]
- L-saccharopine (MNXM735171; chebi:57951), C11H19N2O6, charge -1, SMILES [NH3+][C@@H](CCCC[NH2+][C@@H](CCC(=O)[O-])C(=O)[O-])C(=O)[O-]
- NAD(+) (MNXM8; chebi:57540), C21H26N7O14P2, charge -1, SMILES NC(=O)C1=CC=C[N+]([C@@H]2O[C@H](COP(=O)([O-])OP(=O)([O-])OC[C@H]3O[C@@H](N4C=NC5=C4N=CN=C5N)[C@H](O)[C@@H]3O)[C@@H](O)[C@H]2O)=C1
- H2O (WATER; mnx:WATER), H2O, charge 0, SMILES [H]O[H]
EC numbers: 1.5.1.7 (saccharopine dehydrogenase (NAD(+), L-lysine-forming))

The same reaction in each source database:
- BiGG SACCD2 (Saccharopine dehydrogenase NAD L lysine forming): 2-Oxoglutarate + H+ + L-Lysine + Nicotinamide adenine dinucleotide - reduced = H2O H2O + Nicotinamide adenine dinucleotide + L Saccharopine C11H19N2O6
- KEGG R00715 (N6-(L-1,3-dicarboxypropyl)-L-lysine:NAD+ oxidoreductase (L-lysine-forming)): N6-(L-1,3-Dicarboxypropyl)-L-lysine + NAD+ + H2O <=> L-Lysine + 2-Oxoglutarate + NADH + H+
- MetaCyc 1.5.1.7-RXN: L-saccharopine + H2O + NAD+ => 2-oxoglutarate + L-lysine + NADH + H+
- Rhea 12440: L-saccharopine + NAD(+) + H2O = L-lysine + 2-oxoglutarate + NADH + H(+)
- SABIO-RK 1087: NAD+ + H2O + N6-(L-1,3-Dicarboxypropyl)-L-lysine = NADH + H+ + L-Lysine + 2-Oxoglutarate
- ModelSEED rxn00510 (N6-(L-1,3-Dicarboxypropyl)-L-lysine:NAD+ oxidoreductase (L-lysine-forming); (L-lysine-forming); 6-N-(L-1,3-dicarboxypropyl)-L-lysine:NAD+ oxidoreductase (L-lysine-forming); N6-(L-1,3-dicarboxypropyl)-L-lysine:NAD+ oxidoreductase (L-lysine-forming); N6-(glutar-2-yl)-L-lysine:NAD oxidoreductase (L-lysine-forming); R00715; Saccharopine dehydrogenase [NAD+, L-lysine-forming]; dehydrogenase, saccharopine (nicotinamide adenine dinucleotide, lysine forming); epsilon-N-(L-glutaryl-2)-L-lysine:NAD oxidoreductase (L-lysine forming); lysine-2-oxoglutarate reductase; saccharopine dehydrogenase (NAD+, L-lysine-forming); saccharopine dehydrogenase (NAD, L-lysine forming)): H2O + NAD + Saccharopine = NADH + 2-Oxoglutarate + L-Lysine + H+
- VMH SACCD2: Water + Nicotinamide adenine dinucleotide + L-saccharopinate(1-) => h + Nicotinamide adenine dinucleotide - reduced + 2-Oxoglutarate + L-lysine
